EC 1.13.11.44: linoleate diol synthase (BRENDA)
Class: Oxidoreductases > Acting on single donors with incorporation of molecular oxygen (oxygenases) > With incorporation of two atoms of oxygen
deleted, now covered by EC 1.13.11.60, linoleate 8R-lipoxygenase and EC 5.4.4.6, 9,12-octadecadienoate 8-hydroperoxide 8S-isomerase.

Function:
- expression of enzyme residues 1-673, 7,8-LDS_1-673, results in only 8-DOX activity, and of residues 1-643, 7,8-LDS_1-643, in undetectable activity; Aspergillus fumigatus [Hoffmann 2010]

References:
[Hoffmann 2010] Hoffmann, I.; Jerneren, F.; Garscha, U.; Oliw, E.H. Expression of 5,8-LDS of Aspergillus fumigatus and its dioxygenase domain. A comparison with 7,8-LDS, 10-dioxygenase, and cyclooxygenase (2010), Arch. Biochem. Biophys., 506, 216-222.